Ogdh (MGI:MGI:1098267)
Organism: Mus musculus
Type: Gene Ontology causal activity model

Annotated activities:
- Ogdh has oxoglutarate dehydrogenase (succinyl-transferring) activity [PMID 17322295]
Other statements:
- Ogdh (located in mitochondrion (part of brain)) [PMID 14651853]
- Ogdh (located in mitochondrion (part of heart)) [PMID 14651853]
- Ogdh (located in mitochondrion (part of liver)) [PMID 14651853]
- Ogdh (located in mitochondrion (part of metanephros)) [PMID 14651853]
- Ogdh (located in mitochondrion) [PMID 18614015]